Glycolysis and Gluconeogenesis

Functional roles, each with the reactions it catalyses.

Phosphoenolpyruvate synthase (EC 2.7.9.2)
  H2O + ATP + Pyruvate <=> Phosphate + AMP + Phosphoenolpyruvate + 2 H+ (rxn00147)
Pyruvate kinase (EC 2.7.1.40)
  ATP + Pyruvate <=> ADP + Phosphoenolpyruvate + H+ (rxn00148)
Pyruvate,phosphate dikinase (EC 2.7.9.1)
  ATP + Phosphate + Pyruvate <=> PPi + AMP + Phosphoenolpyruvate + H+ (rxn00151)
Enolase (EC 4.2.1.11)
  2-Phospho-D-glycerate <=> H2O + Phosphoenolpyruvate (rxn00459)
Glucokinase (EC 2.7.1.2)
  ATP + D-Glucose <=> ADP + H+ + D-glucose-6-phosphate (rxn00216)
  ATP + beta-D-Glucose <=> ADP + H+ + beta-D-Glucose 6-phosphate (rxn01169)
Hexokinase (EC 2.7.1.1)
  ATP + D-Glucose <=> ADP + H+ + D-glucose-6-phosphate (rxn00216)
  ATP + beta-D-Glucose <=> ADP + H+ + beta-D-Glucose 6-phosphate (rxn01169)
Glucose-6-phosphate isomerase (EC 5.3.1.9)
  D-glucose-6-phosphate <=> D-fructose-6-phosphate (rxn00558)
  D-glucose-6-phosphate <=> beta-D-Glucose 6-phosphate (rxn01977)
  beta-D-Glucose 6-phosphate <=> D-fructose-6-phosphate (rxn02380)
Glucose-6-phosphate isomerase, archaeal II (EC 5.3.1.9)
  D-glucose-6-phosphate <=> D-fructose-6-phosphate (rxn00558)
  beta-D-Glucose 6-phosphate <=> D-fructose-6-phosphate (rxn02380)
6-phosphofructokinase (EC 2.7.1.11)
  ATP + D-fructose-6-phosphate <=> ADP + H+ + D-fructose-1,6-bisphosphate (rxn00545)
  ATP + Sedoheptulose7-phosphate <=> ADP + H+ + Sedoheptulose 1,7-bisphosphate (rxn01343)
  ATP + D-Tagatose 6-phosphate <=> ADP + H+ + D-Tagatose 1,6-biphosphate (rxn02314)
6-phosphofructokinase class II (EC 2.7.1.11)
  ATP + D-fructose-6-phosphate <=> ADP + H+ + D-fructose-1,6-bisphosphate (rxn00545)
Fructose-1,6-bisphosphatase, Bacillus type (EC 3.1.3.11)
  H2O + D-fructose-1,6-bisphosphate => Phosphate + D-fructose-6-phosphate (rxn00549)
Fructose-1,6-bisphosphatase, GlpX type (EC 3.1.3.11)
  H2O + D-fructose-1,6-bisphosphate => Phosphate + D-fructose-6-phosphate (rxn00549)
Fructose-1,6-bisphosphatase, type I (EC 3.1.3.11)
  H2O + D-fructose-1,6-bisphosphate => Phosphate + D-fructose-6-phosphate (rxn00549)
Pyrophosphate--fructose 6-phosphate 1-phosphotransferase, alpha subunit (EC 2.7.1.90)
  PPi + D-fructose-6-phosphate <=> Phosphate + H+ + D-fructose-1,6-bisphosphate (rxn00551)
Pyrophosphate--fructose 6-phosphate 1-phosphotransferase, beta subunit (EC 2.7.1.90)
  PPi + D-fructose-6-phosphate <=> Phosphate + H+ + D-fructose-1,6-bisphosphate (rxn00551)
Fructose-bisphosphate aldolase class I (EC 4.1.2.13)
  D-fructose-1,6-bisphosphate <=> Glycerone-phosphate + Glyceraldehyde3-phosphate (rxn00786)
  Sedoheptulose 1,7-bisphosphate <=> Glycerone-phosphate + D-Erythrose4-phosphate (rxn01334)
Fructose-bisphosphate aldolase class II (EC 4.1.2.13)
  D-fructose-1,6-bisphosphate <=> Glycerone-phosphate + Glyceraldehyde3-phosphate (rxn00786)
  Sedoheptulose 1,7-bisphosphate <=> Glycerone-phosphate + D-Erythrose4-phosphate (rxn01334)
  D-fructose-1-phosphate <=> Glycerone-phosphate + D-Glyceraldehyde (rxn01870)
Fructose-bisphosphate aldolase, archaeal class I (EC 4.1.2.13)
  D-fructose-1,6-bisphosphate <=> Glycerone-phosphate + Glyceraldehyde3-phosphate (rxn00786)
Triosephosphate isomerase (EC 5.3.1.1)
  Glyceraldehyde3-phosphate <=> Glycerone-phosphate (rxn00747)
NAD-dependent glyceraldehyde-3-phosphate dehydrogenase (EC 1.2.1.12)
  NAD + Phosphate + Glyceraldehyde3-phosphate <=> NADH + H+ + 1,3-Bisphospho-D-glycerate (rxn00781)
  H2O + NAD + D-Erythrose4-phosphate => NADH + 2 H+ + 4-Phosphoerythronate (rxn01331)
2,3-bisphosphoglycerate-independent phosphoglycerate mutase (EC 5.4.2.1)
  2-Phospho-D-glycerate <=> 3-Phosphoglycerate (rxn01106)
Phosphoglycerate mutase (EC 5.4.2.1)
  2-Phospho-D-glycerate <=> 3-Phosphoglycerate (rxn01106)
Phosphoglycerate kinase (EC 2.7.2.3)
  ATP + 3-Phosphoglycerate <=> ADP + 1,3-Bisphospho-D-glycerate (rxn01100)
NADPH-dependent glyceraldehyde-3-phosphate dehydrogenase (EC 1.2.1.13)
  NADP + Phosphate + Glyceraldehyde3-phosphate <=> NADPH + H+ + 1,3-Bisphospho-D-glycerate (rxn00782)
Glucose-6-phosphate 1-dehydrogenase (EC 1.1.1.49)
  NADP + D-glucose-6-phosphate <=> NADPH + H+ + 6-phospho-D-glucono-1-5-lactone (rxn00604)
  NADP + beta-D-Glucose 6-phosphate <=> NADPH + H+ + 6-phospho-D-glucono-1-5-lactone (rxn01975)
Non-phosphorylating glyceraldehyde-3-phosphate dehydrogenase (NADP) (EC 1.2.1.9)
  H2O + NADP + Glyceraldehyde3-phosphate => NADPH + 2 H+ + 3-Phosphoglycerate (rxn00779)

Class: Carbohydrates > Central carbohydrate metabolism